Organism: Homo sapiens

Regulation collected from pathway and interaction resources:
AR (Androgen receptor) regulates transcription of [this gene product] [HTRIdb; PMID 20610535]
hsa-miR-19a targets the mRNA of [this gene product] [miRTarBase; PMID 23451058]
Binding partners, no direction known: ATXN1 [HPRD, SPIKE; PMID 16713569]; ERG28 [HINT, HuRI; PMID 36216146]

Intercellular roles and location: intracellular, transmembrane

Target: MSMO1
Identifier: Q15800
Protein name: Methylsterol monooxygenase 1